Protein glycosylation in Ateles belzebuth (White-bellied spider monkey)

Class: Protein modification

Member: Galactoside alpha-(1,2)-fucosyltransferase 1, gene FUT1, UniProt Q866C7, EC 2.4.1.69, 2.4.1.344
  a beta-D-galactosyl-(1->4)-N-acetyl-beta-D-glucosaminyl derivative + GDP-beta-L-fucose = an alpha-L-Fuc-(1->2)-beta-D-Gal-(1->4)-beta-D-GlcNAc derivative + GDP + H(+) [RHEA:50668]
  a ganglioside GA1 + GDP-beta-L-fucose => a ganglioside Fuc-GA1 + GDP + H(+) [RHEA:48320]
  a beta-D-Gal-(1->3)-beta-D-GlcNAc-(1->3)-beta-D-Gal-(1->4)-beta-D-Glc-(1<->1')-Cer(d18:1(4E)) + GDP-beta-L-fucose => alpha-L-fucosyl-(1->2)- beta-D-galactosyl-(1->3)-N-acetyl-beta-D-glucosaminyl-(1->3)-beta-D-galactosyl-(1->4)-beta-D-glucosyl-(1<->1')-N-acylsphing-4-enine + GDP + H(+) [RHEA:32175]
  a neolactoside nLc4Cer(d18:1(4E)) + GDP-beta-L-fucose => a neolactoside IV(2)-alpha-Fuc-nLc4Cer(d18:1(4E)) + GDP + H(+) [RHEA:48304]
  a ganglioside GM1 + GDP-beta-L-fucose => a ganglioside Fuc-GM1 + GDP + H(+) [RHEA:48292]
  beta-D-galactosyl-(1->3)-N-acetyl-D-galactosamine + GDP-beta-L-fucose => alpha-L-fucosyl-(1->2)-beta-D-galactosyl-(1->3)-N-acetyl-D-galactosamine + GDP + H(+) [RHEA:62964]
  Location: Golgi apparatus, Golgi stack membrane; Single-pass type II membrane protein
  Function: Catalyzes the transfer of L-fucose, from a guanosine diphosphate-beta-L-fucose, to the terminal galactose residue of glycoconjugates through an alpha(1,2) linkage leading to H antigen synthesis that is an intermediate substrate in the synthesis of ABO blood group antigens. H antigen is essential for maturation of the glomerular layer of the main olfactory bulb, in cell migration and early cell-cell contacts during tumor associated angiogenesis (By similarity). Preferentially fucosylates soluble lactose and to a lesser extent fucosylates glycolipids gangliosides GA1 and GM1a (By similarity).
  Evidence for the pathway: by similarity
